EC 4.6.1.2: guanylate cyclase (BRENDA) (part 4 of 20)
Reaction: GTP = 3',5'-cyclic GMP + diphosphate

Natural substrates and products (continued):
- GTP -> 3',5'-cyclic GMP + diphosphate (sGC contributes to the pathology of pulmonary arterial hypertension, its stimulation reverses right heart hypertrophy and structural lung vascular remodelling, hemodynamics and vascular remodelling in lung explants, overview); Homo sapiens [Schermuly 2008]
- GTP -> 3',5'-cyclic GMP + diphosphate (sGC is a receptor for nitric oxide generating cGMP); Homo sapiens [Haramis 2008]
- GTP -> 3',5'-cyclic GMP + diphosphate (sGC produces cGMP, a second messenger required for normal vascular smooth muscle cell, VSMC, relaxation. Activating NADPH oxidase in bovine aortic VSMC increases ROS levels and induces oxidative posttranslational modification of Cys122, a beta1-subunit cysteinyl residue of the guanylate cyclase leading to its inhibition); Bos taurus [Maron 2009]
- GTP -> 3',5'-cyclic GMP + diphosphate (soluble guanylate cyclase is a key element in NO signaling, activation of sGC is an important mechanism of vascular collapse during septic shock); Rattus norvegicus [Fernandes 2008]
- GTP -> 3',5'-cyclic GMP + diphosphate (soluble guanylate cyclase is a key element in NO signaling, activation of sGC is an important mechanism of vascular collapse duringseptic shock); Rattus norvegicus [Fernandes 2008]
- GTP -> 3',5'-cyclic GMP + diphosphate (soluble guanylate cyclase is the mammalian receptor for nitric oxide); Caldanaerobacter subterraneus subsp. tengcongensis [Capece 2008]
- GTP -> 3',5'-cyclic GMP + diphosphate (soluble guanylyl cyclase contributes to ventilator-induced lung injury in mice, enzyme inhibition in lung increases the filtration coefficient, regulation, overview); Mus musculus, Mus musculus C57BL/6 [Schmidt 2008]
- GTP -> 3',5'-cyclic GMP + diphosphate (soluble guanylyl cyclase is a key protein in the NO/cGMP signaling pathway); Homo sapiens [Sharina 2008]
- GTP -> 3',5'-cyclic GMP + diphosphate (soluble guanylyl cyclase is the principal receptor for NO and plays a ubiquitous role in regulating cellular function, sGC governs smooth muscle tone and growth, vascular permeability, leukocyte flux, and platelet aggregation. Aberrant NO-sGC signaling is linked to diseases including hypertension, atherosclerosis, and stroke); Homo sapiens [Marro 2008]
- GTP -> 3',5'-cyclic GMP + diphosphate (the NO-independent, heme-dependent soluble guanylate cyclase acts as an NO receptor); Homo sapiens [Stasch 2009]
- GTP -> 3',5'-cyclic GMP + diphosphate (the cGMP-dependent protein kinase negatively regulates sGC activity, phosphorylation at Ser64 desensitizes sGC and dampens NO signaling, overview); Rattus norvegicus [Zhou 2008b]
- GTP -> 3',5'-cyclic GMP + diphosphate (the enzyme acts as a receptor for the molt-inhibiting hormone); Callinectes sapidus [Zheng 2008]
- GTP -> 3',5'-cyclic GMP + diphosphate (the enzyme and cGMP-pathway are involved in NO-mediated cell migration); Homo sapiens [Punathil 2008]
- GTP -> 3',5'-cyclic GMP + diphosphate (the enzyme has a role in neuronal degeneration); Danio rerio [Maddison 2009]
- GTP -> 3',5'-cyclic GMP + diphosphate (the enzyme is important in regulation of cardiaovascular functions and vision in humans, allosteric regulation, overview); Homo sapiens [Tesmer 2008]
- GTP -> 3',5'-cyclic GMP + diphosphate (the enzyme is involved in regualtion of artery contaction, enzyme activation by NO leads to increased pulmonary artery relaxation); Bos taurus [Mingone 2008]
- GTP -> 3',5'-cyclic GMP + diphosphate (the enzyme is involved in vasorelaxation, NO acts as a signalling molecule regulating sGC expression in a negative feedback loop, overview); Mus musculus, Oryctolagus cuniculus, Mus musculus C57BL/6 [Oppermann 2008]
- GTP -> 3',5'-cyclic GMP + diphosphate (the enzyme produces cGMP in response to green light with a light to dark activity ratio above 1000. After light excitation the putative signaling state forms. The membrane embedded protein converts GTP into cGMP in many cell types upon green light stimulation whereas it is totally inactive in the dark); Catenaria anguillulae, Catenaria anguillulae PL171 [Scheib 2018]
- GTP -> 3',5'-cyclic GMP + diphosphate (the guanylyl cyclase messenger system is potentially responsive to hormones/neurotranmitters that may control the degree of relaxation in this vascular tissue); Bos taurus [Schmidt 2004]
- GTP -> 3',5'-cyclic GMP + diphosphate (the homodimeric transmembrane guanylyl cyclase-A receptor produces cytoplasmic cyclic GMP from GTP on binding its extracellular ligands, atrial and B-type natriuretic peptides, which modulate blood pressure and volume through the stimulation of cyclic GMP production by their guanylyl cyclase-A receptor, overview. Alternative splicing can regulate endogenous ANP/GC-A signaling, overview); Mus musculus [Hartmann 2008]
- GTP -> 3',5'-cyclic GMP + diphosphate (the membrane guanylate cyclase is part of a transduction machinery involving the guanylate cyclae, the guanylate cyclase activating protein type 1, S100B, and neurocalcin delta, mechanism, overview); Homo sapiens [Jankowska 2008]
- GTP -> 3',5'-cyclic GMP + diphosphate (the receptor guanylyl cyclase acts as a molt-inhibiting hormone receptor and is a functional link to ecdysteroidogenesis, overview); Callinectes sapidus [Zheng 2008]
- GTP -> 3',5'-cyclic GMP + diphosphate (the receptor membrane-bound guanylate cyclase in the sperm tail triggers sperm chemotaxis, overview); Patiria pectinifera, Asterias amurensis, Asterias forbesi [Nakachi 2008]
- GTP -> 3',5'-cyclic GMP + diphosphate (the regulation of arterial vasodilatory and cardiac beta-adrenergic reserve by phosphodiesterase type 5-I targets cGMP from soluble GC stimulation); Mus musculus [Nagayama 2008]
- GTP -> 3',5'-cyclic GMP + diphosphate (the retina-specific guanylyl cyclases, retGC1 and retGC2 support synthesis of cGMP in photoreceptors; product: cyclic GMP serves as the second messenger in visual transduction, linking photon absorption by rhodopsin to the activity of ion channels); Mus musculus [Makino 2008]
- GTP -> 3',5'-cyclic GMP + diphosphate (the retinal isozyme retGC-1 influences transducin movement, not through its cyclase activity, but through direct interaction with Galphat protein, overview); Mus musculus, Bos taurus, Homo sapiens [Rosenzweig 2009]
- GTP -> 3',5'-cyclic GMP + diphosphate (the soluble guanylate cyclase isoforms alpha1beta1 and alpha2beta1 are involved in the relaxation of distal colon by exogenous NO and by NANC nerve stimulation, mechanism, overview); Mus musculus [Dhaese 2008a]
- GTP -> 3',5'-cyclic GMP + diphosphate (the soluble guanylyl cyclase is the major receptor for NO and contributes to prolonged depolarization of the membrane potential in cerebral giant cells, overview); Lymnaea stagnalis [Ribeiro 2008]
- GTP -> 3',5'-cyclic GMP + diphosphate (von Willebrand factor/ristocetin-mediated activation of the sGC/cGMP signaling pathway may contribute to feedback platelet inhibition, regulation mechanisms, overview); Mus musculus, Homo sapiens [Gambaryan 2008]
- GTP -> 3',5'-cyclic-GMP + diphosphate; Sus scrofa, Homo sapiens, Rattus norvegicus, Bos taurus, Mus musculus, Lymnaea stagnalis, Rhyacophila dorsalis [Ellis 2008, Punathil 2008, Murphy 2009, Morbidelli 2010, Newton 2010, Sovershaev 2009, Spyridonidou 2009, von Wantoch Rekowski 2010, Ma 2010, James 2009, Miller 2010, Mueck 2010, Cardoso 2010, Riego 2009, Suryanarayana 2009, Hidaka 2010, Ribeiro 2010, Secca 2011]
- GTP -> ?; Bos taurus [Fleischman 1979]
- GTP -> ? (MgGTP2-); Bos taurus [Aparicio 1995]

Substrates and products:
- 2'-deoxy-3'-GMP and cGMP exhibit no detectable affinity for the enzyme; Bos taurus [Yazawa 2006]
- ATP is no substrate; Arabidopsis thaliana [Kwezi 2011]
- GMPNH-P, GMPCH-P and N-methylanthraniloyl 2'-GTP are poor substrates; Bos taurus [Alfonzo 2006]
- molecular basis of substrate specificity, overview; Homo sapiens [Tesmer 2008]
- no considerable activity with ATP; Arabidopsis thaliana [Kwezi 2007]
- structure and functions of membrane guanylate cyclase isozymes, overview; Mus musculus [Kuhn 2009]
- structure-function relationship, mechanism, modelling, overview; Chlamydomonas reinhardtii [Winger 2008]
- structure-function relationship, overview; Homo sapiens [Emmons 2009]
- the enzyme binds the human rod Galphat protein without altering cyclase activity, interactions with ligands, overview; Bos taurus [Rosenzweig 2009]
- the enzyme binds the human rod Galphat protein without altering cyclase activity, overview; Mus musculus [Rosenzweig 2009]
- 2'-deoxy-GTP -> ? (effective substrate); Homo sapiens [Robinson 2012]
- 2'-O-(N-methylanthraniloyl) guanosine 5'-triphosphate -> ?; Homo sapiens [Newton 2010]
- ATP -> 3',5'-cyclic AMP + diphosphate; Bos taurus, Rattus norvegicus [Gille 2004, Belik 2007]
- ATP -> adenosine cyclic 3'-5'monophosphate + diphosphate; Bos taurus [Gerzer 1981]
- CTP -> 3',5'-cyclic CMP + diphosphate; Homo sapiens [Baehre 2014]
- GTP -> 3',5'-cGMP + diphosphate; Homo sapiens, Bos taurus [Soemmer 2018, Duda 2015, Otto 2017]
- GTP -> 3',5'-cyclic GMP + diphosphate; Arbacia punctulata, Escherichia coli, Bos taurus, Paramecium tetraurelia, Paramecium tetraurelia 51s, Dictyostelium discoideum, Rattus norvegicus, Canis lupus familiaris, Drosophila melanogaster, Homo sapiens, Mus musculus, Leishmania donovani, Leishmania donovani MHOM/IN/1983/AG83, Caldanaerobacter subterraneus subsp. tengcongensis, Mus musculus C57BL/6, Cavia porcellus, Oryctolagus cuniculus, Sus scrofa, Ovis aries, Lymnaea stagnalis, Callinectes sapidus, Patiria pectinifera, Asterias amurensis, Asterias forbesi, Danio rerio, Tetrahymena thermophila, Tetrahymena thermophila B2086 [Ramarao 1988, Macchia 1975, Schmidt 2004, Linder 2004, Gille 2004, Russwurm 2005, Veltman 2004, Woodard 2006, Belik 2007, Martin 2007, Huang 2007, Madhani 2006, Poulos 2006, Mueller 2006, Karmakar 2006, Yazawa 2006, Martin 2006, Ding 2007, Vermehren 2006, Alfonzo 2006, Veltman 2006, Pitari 2006, Hodson 2006, Mingone 2008, Jebelovszki 2008]
- GTP -> 3',5'-cyclic GMP + diphosphate; further papers [Schmidt 2008, Zhou 2008b, Singh 2009, Rosenzweig 2009, Capece 2008, Antosova 2008, El-Awady 2008, Oppermann 2008, Haramis 2008, Hoenicka 2008, Brahmajothi 2008, Schreier 2008, Ribeiro 2008, Dhaese 2008a, Schermuly 2008, Jankowska 2008, Zheng 2008, Stasch 2009, Mergia 2009, Kuhn 2009, Zhang 2008, Lin 2008, Tesmer 2008, Sharina 2008, Marro 2008]
- GTP -> 3',5'-cyclic GMP + diphosphate; further papers [Hartmann 2008, Makino 2008, Maron 2009, Morton 2008, Schmidtko 2008, Murthy 2008, Nagayama 2008, Fernandes 2008, Gambaryan 2008, Nakachi 2008, Punathil 2008, Duda 2009, Maddison 2009, Dhaese 2008b, Iino 2008, Mathis 2008, Bartholomew 2008, Vanneste 2008]
- GTP -> 3',5'-cyclic GMP + diphosphate (GTP in form of MgGTP2-); Tetrahymena pyriformis, Rattus norvegicus, Mus musculus, Homo sapiens, Bos taurus [Nagao 1987, Ohlstein 1982, Durham 1976, Russwurm 1998, Aparicio 1995]
- GTP -> 3',5'-cyclic GMP + diphosphate (GTP in form of MnGTP2-); Tetrahymena pyriformis, Rattus norvegicus, Arbacia punctulata, Bos taurus, Ambystoma tigrinum [Nagao 1987, Ohlstein 1982, Garbers 1976, Koch 1991, Bocanera 1999, Koutalos 1995]
- GTP -> 3',5'-cyclic GMP + diphosphate (guanylin-GC-C interaction, overview); Sus scrofa [Lauber 2009]
- GTP -> 3',5'-cyclic GMP + diphosphate (membrane embedded protein converts GTP into cGMP in many cell types upon green light stimulation whereas it is totally inactive in the dark. In contrast to membrane embedded protein, for both purified enzyme a significant dark activity is detected and the cGMP production increases linearly with substrate concentration); Blastocladiella emersonii [Scheib 2018]
- GTP -> 3',5'-cyclic GMP + diphosphate (prefered substrate); Arabidopsis thaliana [Kwezi 2007]
- GTP -> 3',5'-cyclic GMP + diphosphate (product: regulation of intracellular cGMP concentration is essential for normal thermotaxis); Caenorhabditis elegans [Inada 2006]

References:
[Ramarao 1988] Ramarao, C.S.; Garbers, D.L. Purification and properties of the phosphorylated form of guanylate cyclase (1988), J. Biol. Chem., 263, 1524-1529.
[Nagao 1987] Nagao,S.; Nozawa, Y. Properties of digitonin-solubilized calmodulin-dependent guanylate cyclase from the plasma membranes of Tetrahymena pyriformis NT-1 cells (1987), Arch. Biochem. Biophys., 252, 179-187.
[Ohlstein 1982] Ohlstein, E.H.; Wood, K.S.; Ignarro, L.J. Purification and properties of heme-deficient hepatic soluble guanylate cyclase: effects of heme and other factors on enzyme activation by NO, NO-heme, and protoporphyrin IX (1982), Arch. Biochem. Biophys., 218, 187-198.
[Gerzer 1981] Gerzer, R.; Hofmann, F.; Schultz, G. Purification of a soluble, sodium-nitroprusside-stimulated guanylate cyclase from bovine lung (1981), Eur. J. Biochem., 116, 479-486.
[Fleischman 1979] Fleischman, D.; Denisevich, M. Guanylate cyclase of isolated bovine retinal rod axonemes (1979), Biochemistry, 18, 5060-5066.
[Garbers 1976] Garbers, D.L. Sea urchin sperm guanylate cyclase. Purification and loss of cooperativity (1976), J. Biol. Chem., 251, 4071-4077.
[Durham 1976] Durham, J.P. Guanylate cyclase: assay and properties of the particulate and supernatant enzymes in mouse parotid (1976), Eur. J. Biochem., 61, 535-544.
[Macchia 1975] Macchia, V.; Varrone, S.; Weissbach, H.; Miller, D.L.; Pastan, I. Guanylate cyclase in Escherichia coli. Purification and properties (1975), J. Biol. Chem., 250, 6214-6217.
[Russwurm 1998] Russwurm, M.; Behrends, S.; Harteneck, C.; Koesling, D. Functional properties of a naturally occurring isoform of soluble guanylyl cyclase (1998), Biochem. J., 335, 125-130.
[Koch 1991] Koch, K.W. Purification and identification of photoreceptor guanylate cyclase (1991), J. Biol. Chem., 266, 8634-8637.
[Bocanera 1999] Bocanera, L.V.; Martinetto, H.; Flawia, M.M.; Pisarev, M.A. Partial characterization of guanylyl cyclase activity in calf thyroid (1999), Endocr. Res., 25, 215-228.
[Aparicio 1995] Aparicio, J.G.; Applebury, M.L. The bovine photoreceptor outer segment guanylate cyclase: purification, kinetic properties, and molecular size (1995), Protein Expr. Purif., 6, 501-511.
[Koutalos 1995] Koutalos, Y.; Nakatani, K.; Tamura, T.; Yau, K.W. Characterization of guanylate cyclase activity in single retinal rod outer segments (1995), J. Gen. Physiol., 106, 863-890.
[Schmidt 2004] Schmidt, K.G.; Geyer, O.; Mittag, T.W. Adenylyl and guanylyl cyclase activity in the choroid (2004), Exp. Eye Res., 78, 901-907.
[Linder 2004] Linder, J.U.; Castro, L.I.; Guo, Y.L.; Schultz, J.E. Functional chimeras between the catalytic domains of the mycobacterial adenylyl cyclase Rv1625c and a Paramecium guanylyl cyclase (2004), FEBS Lett., 568, 151-154.
[Gille 2004] Gille, A.; Lushington, G.H.; Mou, T.C.; Doughty, M.B.; Johnson, R.A.; Seifert, R. Differential inhibition of adenylyl cyclase isoforms and soluble guanylyl cyclase by purine and pyrimidine nucleotides (2004), J. Biol. Chem., 279, 19955-19969.
[Russwurm 2005] Russwurm, M.; Koesling, D. Purification and characterization of NO-sensitive guanylyl cyclase (2005), Methods Enzymol., 396, 492-501.
[Veltman 2004] Veltman, D.M.; Bosgraaf, L.; van Haastert, P.J.M. Unusual guanylyl cyclases and cGMP signaling in Dictyostelium discoideum (2004), Vitam. Horm., 69, 95-115.
[Woodard 2006] Woodard, G.E.; Zhao, J.; Rosado, J.A. Different effect of ATP on ANP receptor guanylyl cyclase in spontaneously hypertensive and normotensive rats (2006), Acta Physiol. (Oxf.), 188, 195-206.
[Belik 2007] Belik, J.; Hehne, N.; Pan, J.; Behrends, S. Soluble guanylate cyclase-dependent relaxation is reduced in the adult rat bronchial smooth muscle (2007), Am. J. Physiol. Lung Cell Mol. Physiol., 292, L699-L703.
[Martin 2007] Martin, F.L.; Supaporn, T.; Chen, H.H.; Sandberg, S.M.; Matsuda, Y.; Jougasaki, M.; Burnett, J.C. Distinct roles for renal particulate and soluble guanylyl cyclases in preserving renal function in experimental acute heart failure (2007), Am. J. Physiol. Regul. Integr. Comp. Physiol., 293, R1580-R1585.
[Huang 2007] Huang, S.H.; Rio, D.C.; Marletta, M.A. Ligand binding and inhibition of an oxygen-sensitive soluble guanylate cyclase, Gyc-88E, from Drosophila (2007), Biochemistry, 46, 15115-15122.
[Madhani 2006] Madhani, M.; Okorie, M.; Hobbs, A.J.; MacAllister, R.J. Reciprocal regulation of human soluble and particulate guanylate cyclases in vivo (2006), Br. J. Pharmacol., 149, 797-801.
[Poulos 2006] Poulos, T.L. Soluble guanylate cyclase (2006), Curr. Opin. Struct. Biol., 16, 736-743.
[Mueller 2006] Mueller, D.; Cortes-Dericks, L.; Budnik, L.T.; Brunswig-Spickenheier, B.; Pancratius, M.; Speth, R.C.; Mukhopadhyay, A.K.; Middendorff, R. Homologous and lysophosphatidic acid-induced desensitization of the atrial natriuretic peptide receptor, guanylyl cyclase-A, in MA-10 leydig cells (2006), Endocrinology, 147, 2974-2985.
[Inada 2006] Inada, H.; Ito, H.; Satterlee, J.; Sengupta, P.; Matsumoto, K.; Mori, I. Identification of guanylyl cyclases that function in thermosensory neurons of Caenorhabditis elegans (2006), Genetics, 172, 2239-2252.
[Karmakar 2006] Karmakar, S.; Ukil, A.; Mukherjee, S.; Das, P.K. Regulation of guanylyl cyclase by intracellular Ca2+ in relation to the infectivity of the protozoan parasite, Leishmania donovani (2006), Int. J. Biochem. Cell Biol., 38, 1277-1289.
[Yazawa 2006] Yazawa, S.; Tsuchiya, H.; Hori, H.; Makino, R. Functional characterization of two nucleotide-binding sites in soluble guanylate cyclase (2006), J. Biol. Chem., 281, 21763-21770.
[Martin 2006] Martin, E.; Berka, V.; Bogatenkova, E.; Murad, F.; Tsai, A.L. Ligand selectivity of soluble guanylyl cyclase: effect of the hydrogen-bonding tyrosine in the distal heme pocket on binding of oxygen, nitric oxide, and carbon monoxide (2006), J. Biol. Chem., 281, 27836-27845.
[Ding 2007] Ding, J.D.; Weinberg, R.J. Distribution of soluble guanylyl cyclase in rat retina (2007), J. Comp. Neurol., 502, 734-745.
[Vermehren 2006] Vermehren, A.; Langlais, K.K.; Morton, D.B. Oxygen-sensitive guanylyl cyclases in insects and their potential roles in oxygen detection and in feeding behaviors (2006), J. Insect Physiol., 52, 340-348.
[Alfonzo 2006] Alfonzo, M.J.; de Aguilar, E.P.; de Murillo, A.G.; de Villarroel, S.S.; de Alfonzo, R.G.; Borges, A.; de Becemberg, I.L. Characterization of a G protein-coupled guanylyl cyclase-B receptor from bovine tracheal smooth muscle (2006), J. Recept. Signal Transduct. Res., 26, 269-297.
[Veltman 2006] Veltman, D.M.; Van Haastert, P.J. Guanylyl cyclase protein and cGMP product independently control front and back of chemotaxing Dictyostelium cells (2006), Mol. Biol. Cell, 17, 3921-3929.
[Pitari 2006] Pitari, G.M.; Li, T.; Baksh, R.I.; Waldman, S.A. Exisulind and guanylyl cyclase C induce distinct antineoplastic signaling mechanisms in human colon cancer cells (2006), Mol. Cancer Ther., 5, 1190-1196.
[Kwezi 2007] Kwezi, L.; Meier, S.; Mungur, L.; Ruzvidzo, O.; Irving, H.; Gehring, C. The Arabidopsis thaliana brassinosteroid receptor (AtBRI1) contains a domain that functions as a guanylyl cyclase in vitro (2007), PLoS ONE, 2, e449.
[Hodson 2006] Hodson, C.A.; Ambrogi, I.G.; Scott, R.O.; Mohler, P.J.; Milgram, S.L. Polarized apical sorting of guanylyl cyclase C is specified by a cytosolic signal (2006), Traffic, 7, 456-464.
[Mingone 2008] Mingone, C.J.; Ahmad, M.; Gupte, S.A.; Chow, J.L.; Wolin, M.S. Heme oxygenase-1 induction depletes heme and attenuates pulmonary artery relaxation and guanylate cyclase activation by nitric oxide (2008), Am. J. Physiol. Heart Circ. Physiol., 294, H1244-H1250.
[Jebelovszki 2008] Jebelovszki, E.; Kiraly, C.; Erdei, N.; Feher, A.; Pasztor, E.T.; Rutkai, I.; Forster, T.; Edes, I.; Koller, A.; Bagi, Z. High-fat diet-induced obesity leads to increased NO sensitivity of rat coronary arterioles: role of soluble guanylate cyclase activation (2008), Am. J. Physiol. Heart Circ. Physiol., 294, H2558-H2564.
[Schmidt 2008] Schmidt, E.P.; Damarla, M.; Rentsendorj, O.; Servinsky, L.E.; Zhu, B.; Moldobaeva, A.; Gonzalez, A.; Hassoun, P.M.; Pearse, D.B. Soluble guanylyl cyclase contributes to ventilator-induced lung injury in mice (2008), Am. J. Physiol. Lung Cell Mol. Physiol., 295, L1056-L1065.
[Zhou 2008b] Zhou, Z.; Sayed, N.; Pyriochou, A.; Roussos, C.; Fulton, D.; Beuve, A.; Papapetropoulos, A. Protein kinase G phosphorylates soluble guanylyl cyclase on serine 64 and inhibits its activity (2008), Arterioscler. Thromb. Vasc. Biol., 28, 1803-1810.
[Singh 2009] Singh, S.; Gray, T.; Wurster, R.D. Nitric oxide and carbon monoxide synthesizing enzymes and soluble guanylyl cyclase within neurons of adult human cardiac ganglia (2009), Auton. Neurosci., 145, 93-98.
[Rosenzweig 2009] Rosenzweig, D.H.; Nair, K.S.; Levay, K.; Peshenko, I.V.; Crabb, J.W.; Dizhoor, A.M.; Slepak, V.Z. Interaction of retinal guanylate cyclase with the alpha subunit of transducin: potential role in transducin localization (2009), Biochem. J., 417, 803-812.
[Capece 2008] Capece, L.; Estrin, D.A.; Marti, M.A. Dynamical characterization of the heme NO oxygen binding (HNOX) domain. Insight into soluble guanylate cyclase allosteric transition (2008), Biochemistry, 47, 9416-9427.
[Antosova 2008] Antosova, M.; Strapkova, A.; Turcan, T. Exogenous irritant-induced airway hyperreactivity and inhibition of soluble guanylyl cyclase (2008), Biol. Res. Nurs., 10, 93-101.
[Winger 2008] Winger, J.A.; Derbyshire, E.R.; Lamers, M.H.; Marletta, M.A.; Kuriyan, J. The crystal structure of the catalytic domain of a eukaryotic guanylate cyclase (2008), BMC Struct. Biol., 8, 42.
[El-Awady 2008] El-Awady, M.S.; Smirnov, S.V.; Watson, M.L. Desensitization of the soluble guanylyl cyclase/cGMP pathway by lipopolysaccharide in rat isolated pulmonary artery but not aorta (2008), Br. J. Pharmacol., 155, 1164-1173.
[Oppermann 2008] Oppermann, M.; Dao, V.T.; Suvorava, T.; Bas, M.; Kojda, G. Effect of oral organic nitrates on expression and activity of vascular soluble guanylyl cyclase (2008), Br. J. Pharmacol., 155, 335-342.
[Haramis 2008] Haramis, G.; Zhou, Z.; Pyriochou, A.; Koutsilieris, M.; Roussos, C.; Papapetropoulos, A. cGMP-independent anti-tumour actions of the inhibitor of soluble guanylyl cyclase, ODQ, in prostate cancer cell lines (2008), Br. J. Pharmacol., 155, 804-813.
[Hoenicka 2008] Hoenicka, M.; Schmid, C. Cardiovascular effects of modulators of soluble guanylyl cyclase activity (2008), Cardiovasc. Hematol. Agents Med. Chem., 6, 287-301.
[Brahmajothi 2008] Brahmajothi, M.V.; Campbell, D.L. Heterogeneous expression of NO-activated soluble guanylyl cyclase in mammalian heart: implications for NO- and redox-mediated indirect versus direct regulation of cardiac ion channel function (2008), Channels, 1, 353-365.
[Schreier 2008] Schreier, B.; Boerner, S.; Voelker, K.; Gambaryan, S.; Schaefer, S.C.; Kuhlencordt, P.; Gassner, B.; Kuhn, M. The heart communicates with the endothelium through the guanylyl cyclase-A receptor: acute handling of intravascular volume in response to volume expansion (2008), Endocrinology, 149, 4193-4199.
[Ribeiro 2008] Ribeiro, M.; Straub, V.A.; Schofield, M.; Picot, J.; Benjamin, P.R.; OShea, M.; Korneev, S.A. Characterization of NO-sensitive guanylyl cyclase: expression in an identified interneuron involved in NO-cGMP-dependent memory formation (2008), Eur. J. Neurosci., 28, 1157-1165.
[Dhaese 2008a] Dhaese, I.; Vanneste, G.; Sips, P.; Buys, E.; Brouckaert, P.; Lefebvre, R.A. Involvement of soluble guanylate cyclase alpha1 and alpha2, and SKCa channels in NANC relaxation of mouse distal colon (2008), Eur. J. Pharmacol., 589, 251-259.
[Schermuly 2008] Schermuly, R.T.; Stasch, J.P.; Pullamsetti, S.S.; Middendorff, R.; Mueller, D.; Schlueter, K.D.; Dingendorf, A.; Hackemack, S.; Kolosionek, E.; Kaulen, C.; Dumitrascu, R.; Weissmann, N.; Mittendorf, J.; Klepetko, W.; Seeger, W.; Ghofrani, H.A.; Grimminger, F. Expression and function of soluble guanylate cyclase in pulmonary arterial hypertension (2008), Eur. Respir. J., 32, 881-891.
[Jankowska 2008] Jankowska, A.; Burczy?ska, B.; Duda, T.; Warchol, J.B. Rod outer segment membrane guanylate cyclase type 1 (ROS-GC1) calcium-modulated transduction system in the sperm (2008), Fertil. Steril., 93, 904-912.
[Zheng 2008] Zheng, J.; Nakatsuji, T.; Roer, R.D.; Watson, R.D. Studies of a receptor guanylyl cyclase cloned from Y-organs of the blue crab (Callinectes sapidus), and its possible functional link to ecdysteroidogenesis (2008), Gen. Comp. Endocrinol., 155, 780-788.
[Stasch 2009] Stasch, J.P.; Hobbs, A.J. NO-independent, haem-dependent soluble guanylate cyclase stimulators (2009), Handb. Exp. Pharmacol., 191, 277-308.
[Mergia 2009] Mergia, E.; Koesling, D.; Friebe, A. Genetic mouse models of the NO receptor soluble guanylyl cyclases (2009), Handb. Exp. Pharmacol., 191, 33-46.
[Kuhn 2009] Kuhn, M. Function and dysfunction of mammalian membrane guanylyl cyclase receptors: lessons from genetic mouse models and implications for human diseases (2009), Handb. Exp. Pharmacol., 191, 47-69.
[Zhang 2008] Zhang, Q.; Saito, Y.; Naya, N.; Imagawa, K.; Somekawa, S.; Kawata, H.; Takeda, Y.; Uemura, S.; Kishimoto, I.; Nakao, K. The specific mineralocorticoid receptor blocker eplerenone attenuates left ventricular remodeling in mice lacking the gene encoding guanylyl cyclase-A (2008), Hypertens. Res., 31, 1251-1256.
[Ellis 2008] Ellis, D.Z.; Dismuke, W.M.; Chokshi, B.M. Characterization of soluble guanylate cyclase in NO-induced increases in aqueous humor outflow facility and in the trabecular meshwork (2008), Invest. Ophthalmol. Vis. Sci., 50, 1808-1813.
[Lin 2008] Lin, H.; Cheng, C.F.; Hou, H.H.; Lian, W.S.; Chao, Y.C.; Ciou, Y.Y.; Djoko, B.; Tsai, M.T.; Cheng, C.J.; Yang, R.B. Disruption of guanylyl cyclase-G protects against acute renal injury (2008), J. Am. Soc. Nephrol., 19, 339-348.
[Tesmer 2008] Tesmer, J.J. Guanylyl cyclase sees the light (2008), J. Biol., 7, 31.
[Sharina 2008] Sharina, I.G.; Jelen, F.; Bogatenkova, E.P.; Thomas, A.; Martin, E.; Murad, F. Alpha1 soluble guanylyl cyclase (sGC) splice forms as potential regulators of human sGC activity (2008), J. Biol. Chem., 283, 15104-15113.
[Marro 2008] Marro, M.L.; Peiro, C.; Panayiotou, C.M.; Baliga, R.S.; Meurer, S.; Schmidt, H.H.; Hobbs, A.J. Characterization of the human alpha1 beta1 soluble guanylyl cyclase promoter: key role for NF-kappaB(p50) and CCAAT-binding factors in regulating expression of the nitric oxide receptor (2008), J. Biol. Chem., 283, 20027-20036.
[Hartmann 2008] Hartmann, M.; Skryabin, B.V.; Mueller, T.; Gazinski, A.; Schroeter, J.; Gassner, B.; Nikolaev, V.O.; Buenemann, M.; Kuhn, M. Alternative splicing of the guanylyl cyclase-A receptor modulates atrial natriuretic peptide signaling (2008), J. Biol. Chem., 283, 28313-28320.
[Makino 2008] Makino, C.L.; Peshenko, I.V.; Wen, X.H.; Olshevskaya, E.V.; Barrett, R.; Dizhoor, A.M. A role for GCAP2 in regulating the photoresponse. Guanylyl cyclase activation and rod electrophysiology in GUCA1B knock-out mice (2008), J. Biol. Chem., 283, 29135-29143.
[Maron 2009] Maron, B.A.; Zhang, Y.Y.; Handy, D.E.; Beuve, A.; Tang, S.S.; Loscalzo, J.; Leopold, J.A. Aldosterone increases oxidant stress to impair guanylyl cyclase activity by cysteinyl thiol oxidation in vascular smooth muscle cells (2009), J. Biol. Chem., 284, 7665-7672.
[Morton 2008] Morton, D.B.; Stewart, J.A.; Langlais, K.K.; Clemens-Grisham, R.A.; Vermehren, A. Synaptic transmission in neurons that express the Drosophila atypical soluble guanylyl cyclases, Gyc-89Da and Gyc-89Db, is necessary for the successful completion of larval and adult ecdysis (2008), J. Exp. Biol., 211, 1645-1656.
[Schmidtko 2008] Schmidtko, A.; Gao, W.; Koenig, P.; Heine, S.; Motterlini, R.; Ruth, P.; Schlossmann, J.; Koesling, D.; Niederberger, E.; Tegeder, I.; Friebe, A.; Geisslinger, G. cGMP produced by NO-sensitive guanylyl cyclase essentially contributes to inflammatory and neuropathic pain by using targets different from cGMP-dependent protein kinase I (2008), J. Neurosci., 28, 8568-8576.
[Murthy 2008] Murthy, K.S. Inhibitory phosphorylation of soluble guanylyl cyclase by muscarinic m2 receptors via Gbetagamma-dependent activation of c-Src kinase (2008), J. Pharmacol. Exp. Ther., 325, 183-189.
[Nagayama 2008] Nagayama, T.; Zhang, M.; Hsu, S.; Takimoto, E.; Kass, D.A. Sustained soluble guanylate cyclase stimulation offsets nitric-oxide synthase inhibition to restore acute cardiac modulation by sildenafil (2008), J. Pharmacol. Exp. Ther., 326, 380-387.
[Fernandes 2008] Fernandes, D.; de Sordi, R.; Pacheco, L.K.; Nardi, G.M.; Heckert, B.T.; Villela, C.G.; Lobo, A.R.; Barja-Fidalgo, C.; Assreuy, J. Late but not early inhibition of soluble guanylate cyclase decreases mortality in a rat sepsis model (2008), J. Pharmacol. Exp. Ther., 328, 991-999.
[Gambaryan 2008] Gambaryan, S.; Kobsar, A.; Hartmann, S.; Birschmann, I.; Kuhlencordt, P.J.; Mueller-Esterl, W.; Lohmann, S.M.; Walter, U. NO-synthase-/NO-independent regulation of human and murine platelet soluble guanylyl cyclase activity (2008), J. Thromb. Haemost., 6, 1376-1384.
[Nakachi 2008] Nakachi, M.; Matsumoto, M.; Terry, P.M.; Cerny, R.L.; Moriyama, H. Identification of guanylate cyclases and related signaling proteins in sperm tail from sea stars by mass spectrometry (2008), Mar. Biotechnol., 10, 564-571.
[Punathil 2008] Punathil, T.; Katiyar, S.K. Inhibition of non-small cell lung cancer cell migration by grape seed proanthocyanidins is mediated through the inhibition of nitric oxide, guanylate cyclase, and ERK1/2 (2008), Mol. Carcinog., 48, 232-242.
[Duda 2009] Duda, T.; Bharill, S.; Wojtas, I.; Yadav, P.; Gryczynski, I.; Gryczynski, Z.; Sharma, R.K. Atrial natriuretic factor receptor guanylate cyclase signaling: new ATP-regulated transduction motif (2009), Mol. Cell. Biochem., 324, 39-53.
[Maddison 2009] Maddison, L.A.; Lu, J.; Victoroff, T.; Scott, E.; Baier, H.; Chen, W. A gain-of-function screen in zebrafish identifies a guanylate cyclase with a role in neuronal degeneration (2009), Mol. Genet. Genomics, 281, 551-563.
[Dhaese 2008b] Dhaese, I.; Vanneste, G.; Sips, P.; Buys, E.S.; Brouckaert, P.; Lefebvre, R.A. Small intestinal motility in soluble guanylate cyclase alpha1 knockout mice: (Jejunal phenotyping of sGCalpha1 knockout mice) (2008), Naunyn Schmiedebergs Arch. Pharmacol., 379, 473-487.
[Iino 2008] Iino, S.; Horiguchi, K.; Nojyo, Y. Interstitial cells of Cajal are innervated by nitrergic nerves and express nitric oxide-sensitive guanylate cyclase in the guinea-pig gastrointestinal tract (2008), Neuroscience, 152, 437-448.
[Lauber 2009] Lauber, T.; Tidten, N.; Matecko, I.; Zeeb, M.; Roesch, P.; Marx, U.C. Design and characterization of a soluble fragment of the extracellular ligand-binding domain of the peptide hormone receptor guanylyl cyclase-C (2009), Protein Eng. Des. Sel., 22, 1-7.
[Mathis 2008] Mathis, K.J.; Emmons, T.L.; Curran, D.F.; Day, J.E.; Tomasselli, A.G. High yield purification of soluble guanylate cyclase from bovine lung (2008), Protein Expr. Purif., 60, 58-63.
[Emmons 2009] Emmons, T.L.; Mathis, K.J.; Shuck, M.E.; Reitz, B.A.; Curran, D.F.; Walker, M.C.; Leone, J.W.; Day, J.E.; Bienkowski, M.J.; Fischer, H.D.; Tomasselli, A.G. Purification and characterization of recombinant human soluble guanylate cyclase produced from baculovirus-infected insect cells (2009), Protein Expr. Purif., 65, 133-139.
[Bartholomew 2008] Bartholomew, J.; Reichart, J.; Mundy, R.; Recktenwald, J.; Keyser, S.; Riddle, M.; Kuruvilla, H. GTP avoidance in Tetrahymena thermophila requires tyrosine kinase activity, intracellular calcium, NOS, and guanylyl cyclase (2008), Purinergic Signal., 4, 171-181.
[Vanneste 2008] Vanneste, G.; Van Nassauw, L.; Kalfin, R.; Van Colen, I.; Elinck, E.; Van Crombruggen, K.; Timmermans, J.P.; Lefebvre, R.A. Jejunal cholinergic, nitrergic, and soluble guanylate cyclase activity in postoperative ileus (2008), Surgery, 144, 410-426.
[Murphy 2009] Murphy, B.A.; Fakira, K.A.; Song, Z.; Beuve, A.; Routh, V.H. AMP-activated protein kinase and nitric oxide regulate the glucose sensitivity of ventromedial hypothalamic glucose-inhibited neurons (2009), Am. J. Physiol. Cell Physiol., 297, C750-C758.
[Morbidelli 2010] Morbidelli, L.; Pyriochou, A.; Filippi, S.; Vasileiadis, I.; Roussos, C.; Zhou, Z.; Loutrari, H.; Waltenberger, J.; Stoessel, A.; Giannis, A.; Ziche, M.; Papapetropoulos, A. The soluble guanylyl cyclase inhibitor NS-2028 reduces vascular endothelial growth factor-induced angiogenesis and permeability (2010), Am. J. Physiol. Regul. Integr. Comp. Physiol., 298, R824-R832.
[Newton 2010] Newton, M.; Niewczas, I.; Clark, J.; Bellamy, T.C. A real-time fluorescent assay of the purified nitric oxide receptor, guanylyl cyclase (2010), Anal. Biochem., 402, 129-136.
[Sovershaev 2009] Sovershaev, M.A.; Egorina, E.M.; Hansen, J.B.; Osterud, B.; Pacher, P.; Stasch, J.P.; Evgenov, O.V. Soluble guanylate cyclase agonists inhibit expression and procoagulant activity of tissue factor (2009), Arterioscler. Thromb. Vasc. Biol., 29, 1578-1586.
[Spyridonidou 2009] Spyridonidou, K.; Fousteris, M.; Antonia, M.; Chatzianastasiou, A.; Papapetropoulos, A.; Nikolaropoulos, S. Tricyclic indole and dihydroindole derivatives as new inhibitors of soluble guanylate cyclase (2009), Bioorg. Med. Chem. Lett., 19, 4810-4813.
[von Wantoch Rekowski 2010] von Wantoch Rekowski, M.; Pyriochou, A.; Papapetropoulos, N.; Stoessel, A.; Papapetropoulos, A.; Giannis, A. Synthesis and biological evaluation of oxadiazole derivatives as inhibitors of soluble guanylyl cyclase (2010), Bioorg. Med. Chem., 18, 1288-1296.
[Ma 2010] Ma, X.; Beuve, A.; van den Akker, F. Crystal structure of the signaling helix coiled-coil domain of the beta1 subunit of the soluble guanylyl cyclase (2010), BMC Struct. Biol., 10, 2-2.
[James 2009] James, L.R.; Griffiths, C.H.; Garthwaite, J.; Bellamy, T.C. Inhibition of nitric oxide-activated guanylyl cyclase by calmodulin antagonists (2009), Br. J. Pharmacol., 158, 1454-1464.
[Miller 2010] Miller, T.W.; Isenberg, J.S.; Roberts, D.D. Thrombospondin-1 is an inhibitor of pharmacological activation of soluble guanylate cyclase (2010), Br. J. Pharmacol., 159, 1542-1547.
[Mueck 2010] Mueck, W.; Frey, R. Population pharmacokinetics and pharmacodynamics of cinaciguat, a soluble guanylate cyclase activator, in patients with acute decompensated heart failure (2010), Clin. Pharmacokinet., 49, 119-129.
[Cardoso 2010] Cardoso, M.H.; Morganti, R.P.; Lilla, S.; Murad, F.; De Nucci, G.; Antunes, E.; Marcondes, S. The role of superoxide anion in the inhibitory effect of SIN-1 in thrombin-activated human platelet adhesion (2010), Eur. J. Pharmacol., 627, 229-234.
[Riego 2009] Riego, J.A.; Broniowska, K.A.; Kettenhofen, N.J.; Hogg, N. Activation and inhibition of soluble guanylyl cyclase by S-nitrosocysteine: involvement of amino acid transport system L (2009), Free Radic. Biol. Med., 47, 269-274.
[Suryanarayana 2009] Suryanarayana, S.; Goettle, M.; Huebner, M.; Gille, A.; Mou, T.C.; Sprang, S.R.; Richter, M.; Seifert, R. Differential inhibition of various adenylyl cyclase isoforms and soluble guanylyl cyclase by 2,3-O-(2,4,6-trinitrophenyl)-substituted nucleoside 5-triphosphates (2009), J. Pharmacol. Exp. Ther., 330, 687-695.
[Hidaka 2010] Hidaka, A.; Azuma, Y.T.; Nakajima, H.; Takeuchi, T. Nitric oxide and carbon monoxide act as inhibitory neurotransmitters in the longitudinal muscle of C57BL/6J mouse distal colon (2010), J. Pharmacol. Sci., 112, 231-241.
[Ribeiro 2010] Ribeiro, M.; Schofield, M.; Kemenes, I.; Benjamin, P.R.; OShea, M.; Korneev, S.A. Atypical guanylyl cyclase from the pond snail Lymnaea stagnalis: cloning, sequence analysis and characterization of expression (2010), Neuroscience, 165, 794-800.
[Kwezi 2011] Kwezi, L.; Ruzvidzo, O.; Wheeler, J.I.; Govender, K.; Iacuone, S.; Thompson, P.E.; Gehring, C.; Irving, H.R. The phytosulfokine (PSK) receptor is capable of guanylate cyclase activity and enabling cyclic GMP-dependent signaling in plants (2011), J. Biol. Chem., 286, 22580-22588.
[Secca 2011] Secca, T.; Sciaccaluga, M.; Marra, A.; Barberini, L.; Bicchierai, M.C. Biochemical activity and multiple locations of particulate guanylate cyclase in Rhyacophila dorsalis acutidens (Insecta: Trichoptera) provide insights into the cGMP signalling pathway in Malpighian tubules (2011), J. Insect Physiol., 57, 521-528.
[Baehre 2014] Baehre, H.; Danker, K.Y.; Stasch, J.P.; Kaever, V.; Seifert, R. Nucleotidyl cyclase activity of soluble guanylyl cyclase in intact cells (2014), Biochem. Biophys. Res. Commun., 443, 1195-1199.
[Robinson 2012] Robinson, J.W.; Potter, L.R. Guanylyl cyclases A and B are asymmetric dimers that are allosterically activated by ATP binding to the catalytic domain (2012), Sci. Signal., 5, ra65.
[Soemmer 2018] Soemmer, A.; Sandner, P.; Behrends, S. BAY 60-2770 activates two isoforms of nitric oxide sensitive guanylyl cyclase Evidence for stable insertion of activator drugs (2018), Biochem. Pharmacol., 147, 10-20 .
[Duda 2015] Duda, T.; Wen, X.H.; Isayama, T.; Sharma, R.K.; Makino, C.L. Bicarbonate modulates photoreceptor guanylate cyclase (ROS-GC) catalytic activity (2015), J. Biol. Chem., 290, 11052-11060 .
[Otto 2017] Otto, N.M.; McDowell, W.G.; Dickey, D.M.; Potter, L.R. A glutamate-substituted mutant mimics the phosphorylated and active form of guanylyl cyclase-A (2017), Mol. Pharmacol., 92, 67-74 .
[Scheib 2018] Scheib, U.; Broser, M.; Constantin, O.M.; Yang, S.; Gao, S.; Mukherjee, S.; Stehfest, K.; Nagel, G.; Gee, C.E.; Hegemann, P5 Rhodopsin-cyclases for photocontrol of cGMP/cAMP and 2.3 A structure of the adenylyl cyclase domain (2018), Nat. Commun., 9, 2046 .